Type: complex
Organism: Homo sapiens

Curated causal relations that act on it:
- CGA (Glycoprotein hormones alpha chain) is a component of [this complex].
  Evidence (PMID 8196184; Homo sapiens, thyroid gland): [this complex] is a heterodimer composed of common alpha subunit and unique beta subunit encoded by genes located on different chromosomes. It is known that the expression of these subunit genes is regulated in different mechanism by several extracellular factors.
- TSHB (Thyrotropin subunit beta) is a component of [this complex].
  Evidence (PMID 8196184; Homo sapiens, thyroid gland): [this complex] is a heterodimer composed of common alpha subunit and unique beta subunit encoded by genes located on different chromosomes. It is known that the expression of these subunit genes is regulated in different mechanism by several extracellular factors.

Regulated entity: TSH
Identifier: SIGNOR-C412
Members: CGA, TSHB